MNXR200259: reaction in the MetaNetX namespace

Reaction: CO2 (MNXM13) + acetyl-[CorC acyl-carrier protein] (MNXM1562674) = malonyl-[CorC acyl-carrier protein] (MNXM1562970) + H(+) (MNXM1)
Mass and charge balanced.
Compounds:
- CO2 (MNXM13; chebi:16526), CO2, charge 0, SMILES O=C=O
- acetyl-[CorC acyl-carrier protein] (MNXM1562674; metacycM:Acetyl-CorC), C16H27N3O9PS*2, charge -1, SMILES [*]N[C@@H](COP(=O)([O-])OCC(C)(C)[C@@H](O)C(=O)NCCC(=O)NCCSC(C)=O)C([*])=O
- malonyl-[CorC acyl-carrier protein] (MNXM1562970; metacycM:Malonyl-CorC), C17H26N3O11PS*2, charge -2, SMILES [*]N[C@@H](COP(=O)([O-])OCC(C)(C)[C@@H](O)C(=O)NCCC(=O)NCCSC(=O)CC(=O)[O-])C([*])=O
- H(+) (MNXM1; mnx:PROTON), H, charge 1, SMILES [H+]
EC numbers: 4.1.1.aj

The same reaction in each source database:
- MetaCyc RXN-23753: malonyl-[CorC acyl-carrier protein] + H+ => acetyl-[CorC acyl-carrier protein] + CO2
